Text mining of the figure suggests these Homo sapiens genes: AR, TUG1, DYNC2H1, ADPGK-AS1, HULC, NORAD, SOX2-OT, SNHG1, SNHG12, H19, OIP5-AS1, PCED1B-AS1, MEG8, GAS5, XIST, PVT1, MIR622, NT5E, HOTTIP, EGFR, STAT1, FGFR1, SOCS5, SOCS3, NLRP3, HOXA13, RHOA, TGFBR2, TGFBR1, SOX2, MEG3, FOXD1, EZH2, ZEB1, MALAT1, HOTAIR, CASC9, SUMO1P3

Caption: LncRNA is involved in EMT in PDAC through different pathways. Most known LncRNA can act as competing endogenous RNAs (ceRNA) to sequester target miRNA away from mRNA or DNA thus regulating the expression of downstream proteins. LncRNAs, such as XLOC_000647, NE5T, and HOTTIP, can regulate gene expression by binding with local chromatin architectures which localize physically nearby. LncRNAs,such as RoR, BX111, LINC01133, and CASC9, can directly regulate or interact with EMT-related proteins or further affect the expression of its downstream targets. However, some lncRNAs, such as MALAT-1, TUG1, LINC00261, PVT I, ANRIL, MEG3, HOTAIR, SUMO1P3, and LINC01296, play an important role in the EMT process with unclear mechanisms. Red arrows: the pathway promotes EMT, green arrows: the pathway inhibits EMT, the black circle: the proteins regulated by ceRNA and positively regulates EMT.
Paper: Long Noncoding RNA and Circular RNA: Two Rising Stars in Regulating Epithelial-Mesenchymal Transition of Pancreatic Cancer. Xiaoying Yang, et al. Front Oncol. 2022;12:910678. PMC9204003, F2
Pathway figure: Long Noncoding RNA and Circular RNA: Two Rising Stars in Regulating Epithelial-Mesenchymal Transition of Pancreatic Cancer
